# PDGFR

Organism: Mus musculus
Source: iPTMnet
Note: the organism is that of the substrates

Substrates (phosphorylation sites) (1):
- Ptpn11 (protein tyrosine phosphatase, non-receptor type 11): Y542 (UniProt); Y580 (UniProt); PMID 16885344
